CD34: pathway-derived functional interactions
Reactome functional interaction network. Organism: Homo sapiens.

- CD34 is acted on by [expression control] CEBPB, EP300, ETS2, GATA2, TAL1.
- CD34 is functionally linked, without direction, to [same complex, shared input] SELL.